A biochemical reaction

## Equation
(2-Amino-1-hydroxyethyl)phosphonate + Oxygen <=> Glycine + Orthophosphate

## Compounds
Oxygen (C00007, O2)
Orthophosphate (C00009, H3PO4)
Glycine (C00037, C2H5NO2)
(2-Amino-1-hydroxyethyl)phosphonate (C05678, C2H8NO4P)

## Substrate-product pairs
Glycine / (2-Amino-1-hydroxyethyl)phosphonate (RC03261)

## Pathways
Phosphonate and phosphinate metabolism (map00440)
Metabolic pathways (map01100)

The reaction described above: 2-amino-1-hydroxyethylphosphonate:oxygen 1-oxidoreductase (glycine-forming)
KEGG reaction R10722

## Enzymes
2-amino-1-hydroxyethylphosphonate dioxygenase (glycine-forming) (EC 1.13.11.78)

## Orthologs
(hydroxymethyl)phosphonate/2-amino-1-hydroxyethylphosphonate dioxygenase (phnZ1, K05915)
2-amino-1-hydroxyethylphosphonate dioxygenase (glycine-forming) (phnZ, K21196)

## Cross-references
RHEA: 41447
